TDP-megosamine glycosyltransferase
KEGG ortholog K15998
Symbol: megDI

## Reactions catalysed
- Erythromycin C + dTDP-L-megosamine <=> Megalomicin A + dTDP (R06506)

## Pathways
- Biosynthesis of 12-, 14- and 16-membered macrolides (map00522)
- Biosynthesis of secondary metabolites (map01110)

## References
- Volchegursky Y et al. Biosynthesis of the anti-parasitic agent megalomicin: transformation of erythromycin to megalomicin in Saccharopolyspora erythraea. Mol Microbiol 37:752-62 (2000) doi:10.1046/j.1365-2958.2000.02059.x
